# F11 (coagulation factor XI)

Organism: Homo sapiens
Source: CollecTRI2
Regulator class: other regulator or complex
Content: signed links from curated resources and from text mining of abstracts (ExTRI2); counts in brackets are statements of an increase or a decrease

Activated targets (1):
- LALBA (lactalbumin alpha): TFactS
